Drug: Anthelmycin (USAN)
KEGG drug D02951
Also called: Antelmycin (INN)

Properties
  Formula: C21H37N5O14
  Exact mass: 583.2337
  Mol weight: 583.5436

Efficacy
  Anthelmintic

Comment
  Same as: C22192

Cross-references
  CAS: 12706-94-4
  PubChem: 17397108
  ChEBI: 88275
  LigandBox: D02951
  NIKKAJI: J342.166J
